Reaction: diphosphate + (-)-alpha-Bisabolol = (2E,6E)-farnesyl diphosphate + H2O
Mass and charge balanced.
Compounds:
- diphosphate (MNXM11; chebi:33019), HO7P2, charge -3, SMILES [H]OP(=O)([O-])OP(=O)([O-])[O-]
- (-)-alpha-Bisabolol (MNXM1371008; chebi:125), C15H26O, charge 0, SMILES CC(C)=CCC[C@](C)(O)[C@@H]1CC=C(C)CC1
- (2E,6E)-farnesyl diphosphate (MNXM1363833; chebi:175763), C15H25O7P2, charge -3, SMILES CC(C)=CCC/C(C)=C/CC/C(C)=C/COP(=O)([O-])OP(=O)([O-])[O-]
- H2O (WATER; mnx:WATER), H2O, charge 0, SMILES [H]O[H]

The same reaction in each source database:
- MetaCyc: (2E,6E)-farnesyl diphosphate + H2O => (-)-alpha-bisabolol + diphosphate
- ModelSEED: H2O + Farnesyldiphosphate = PPi + H+ + Levomenol

Names: (2E,6E)-farnesyl-diphosphate diphosphate-lyase [(E)-alpha-bisabolene-forming]; (2E,6E)-farnesyl-diphosphate diphosphate-lyase[(E)-alpha-bisabolene-forming]; R08370; alpha-bisabolene synthase; bisabolene synthase; RXN-12516.c
EC numbers: 4.2.3.38 (alpha-bisabolene synthase)
Source identifiers: MetaCyc RXN-12516, ModelSEED rxn14233, ModelSEED rxn22962
MetaNetX MNXR117602
